Incomplete lung recovery following sub-acute inhalation of combustion-derived ultrafine particles in mice
Incomplete lung recovery following sub-acute inhalation of combustion-derived ultrafine particles in mice. A. Noël, et al. Part Fibre Toxicol. 2016;13:10. PMC4766714, F9

BDS inhalation/exposure (for 3 weeks, with or without 10 days of recovery) predominantly activates/up-regulates genes associated with xenobiotic metabolism, aryl hydrocarbon receptor activity, Nrf2-mediated oxidative stress responses and IL-17A signaling in airway cells, according to Ingenuity Pathway Analysis

Possible Homo sapiens genes, matched automatically to the figure's text: CP, CBR3, AHRR, EHF, ELF3, CCL20, TNF, C3, PROM1, LCN2, PF4, CXCL2, CD14, CXCL5, CCL22, CCL28, CXCL17
